Transcription factor: NFYC (nuclear transcription factor Y subunit gamma)
Species: Homo sapiens
Database: CollecTRI
Content: signed transcription factor to target gene interactions collected from curated and text-mined resources

Activated targets (11):
- FXR2 (FMR1 autosomal homolog 2): TRRUST; PMID 16886907
- HSPA1B (heat shock protein family A (Hsp70) member 1B): Pavlidis2021; PMID 24041570
- PHGDH (phosphoglycerate dehydrogenase): SIGNOR; PMID 18378410
- GCH1 (GTP cyclohydrolase 1): SIGNOR; PMID 15496512
- COL1A2 (collagen type I alpha 2 chain): ExTRI, GEREDB; PMID 7814413
- HSPA1A (heat shock protein family A (Hsp70) member 1A): Pavlidis2021; PMID 24041570
- CCND2 (cyclin D2): TRRUST; PMID 9339900
- CDKN1B (cyclin dependent kinase inhibitor 1B): TRRUST; PMID 15064717
- SOX18 (SRY-box transcription factor 18): SIGNOR, TRRUST; PMID 18496767
- GFI1B (growth factor independent 1B transcriptional repressor): SIGNOR, TRRUST; PMID 19965638
- IL10 (interleukin 10): CytReg; PMID 16256199

Repressed targets (2):
- TNFSF11 (TNF superfamily member 11): CytReg; PMID 15601870
- NR3C2 (nuclear receptor subfamily 3 group C member 2): GEREDB; PMID 20054001

Targets with no sign in the literature, counted as activated by default (10):
- FDPS (farnesyl diphosphate synthase): TRRUST; PMID 20450493
- HOXB7 (homeobox B7): TRRUST; PMID 12697323
- FAS (Fas cell surface death receptor): TRRUST; PMID 9261184
- NFYA (nuclear transcription factor Y subunit alpha): ExTRI; PMID 12857858, 22969033
- SOX3 (SRY-box transcription factor 3): TRRUST; PMID 19799567
- SCNN1A (sodium channel epithelial 1 subunit alpha): ExTRI; PMID 20054001
- FOS (Fos proto-oncogene, AP-1 transcription factor subunit): TRRUST; PMID 23595228
- HBB (hemoglobin subunit beta): TRRUST; PMID 15833715
- ABCB1 (ATP binding cassette subfamily B member 1): TRRUST; PMID 18234965
- LPIN1 (lipin 1): TRRUST; PMID 19553673
